Regulon: Nfa20840 regulon
Organism: Nocardia farcinica IFM 10152
Source: RegPrecise 3
Regulator type: Transcription factor
Size: 7 genes in 1 operons
Method: comparative genomics reconstruction; positions are relative to the first gene's start codon
Regulator family: GntR/Others
Regulator locus tag: nfa20840
Regulog: Nfa20840 - Nocardiaceae

Regulated operons:
- Arth_3540-Nfa20840-Arth_3542-nfa20860-nfa20870-nfa20880-nfa20890. Site: CCGATGGTATACAACTGG at -209 (score 5). Genes: Arth_3540 (nfa20830): Major facilitator superfamily transporter; Nfa20840 (nfa20840): Transcriptional regulator, GntR family; Arth_3542 (nfa20850): Nitrilase/cyanide hydratase and apolipoprotein N-acyltransferase; nfa20860: dihydroorotate dehydrogenase; nfa20870: 4-hydroxyphenylacetate 3-monooxygenase (EC 1.14.13.3); nfa20880: cupin 2 domain-containing protein; nfa20890: NADH-FMN oxidoreductase.
